Automatic matches of the figure's words to Homo sapiens gene names (unchecked): GPI, SI, DCN, AN

Caption: An overview of the main anatomical connections—outputs and input pathways (shown as arrows) of the zona incerta. Brain structures: AN association nuclei of the thalamus, Ctx cerebral cortex, DCN deep cerebellar nuclei, GPi the internal segment of the globus pallidus, HTH hypothalamus, IN intralaminar nuclei of the thalamus, PPN pedunculopontine nucleus, SC superior colliculus, SI substantia innominata, SNc substantia nigra pars compacta, SNr substantia nigra pars reticulata, VA/VL ventroanterior/ventrolateral nuclei of the thalamus. Neuronal pathways: DA dopaminergic pathway; excitatory?—putative excitatory pathways, GABA GABAergic pathways, GLU glutamatergic pathways; undefined—pathways of undefined neurotransmitter. Four subdivisions (rostral, dorsal, ventral and caudal) of the zona incerta are shown. The medial region extends through all the zona incerta subdivisions
Paper: Zona incerta as a therapeutic target in Parkinson’s disease. Krystyna Ossowska. J Neurol. 2020;267(3):591-606. PMC7035310, F3
Pathway figure: Main anatomical connections—outputs and input pathways (shown as arrows) of the zona incerta
